# CFI
Organism: Homo sapiens

Complexes listed under this subunit:
1. CFI, CR1 [KEGG-MEDICUS]
2. CFI, CFH [KEGG-MEDICUS]
3. CFI, CD46 [KEGG-MEDICUS]
4. CFI, C4BPB [KEGG-MEDICUS]
5. Complement factor I complex: CFI x2 [ComplexPortal, PDB; PMID 28671664, 20378178, 26489954, 21768352, 14755292; PDB:2XRC, PDB:2xrc]